# References for The Na+ Channel Auxiliary Subunit β1-β4 (SCA-β) Family (TC 8.A.17)

Chen, K.H., X.H. Xu, H.Y. Sun, X.L. Du, H. Liu, L. Yang, G.S. Xiao, Y. Wang, M.W. Jin, and G.R. Li. (2016). Distinctive property and pharmacology of voltage-gated sodium current in rat atrial vs ventricular myocytes. Heart Rhythm 13: 762-770.
Cortada, E., R. Brugada, and M. Verges. (2024). Role of protein domains in trafficking and localization of the voltage-gated sodium channel β2 subunit. J. Biol. Chem. 300: 107833.
Fife, B.T. and K.E. Pauken. (2011). The role of the PD-1 pathway in autoimmunity and peripheral tolerance. Ann. N.Y. Acad. Sci. 1217: 45-59.
Gurnett, C.A. and K.P. Campbell. (1996). Transmembrane auxiliary subunits of voltage-dependent ion channels. J. Biol. Chem. 271: 27975-27978.
Hull, J.M. and L.L. Isom. (2018). Voltage-gated sodium channel β subunits: The power outside the pore in brain development and disease. Neuropharmacology 132: 43-57.
Isom, L.L., D.S. Ragsdale, K.S. De Jongh, R.E. Westenbroek, B.F. Reber, T. Scheuer, and W.A. Catterall. (1995). Structure and function of the beta 2 subunit of brain sodium channels, a transmembrane glycoprotein with a CAM motif. Cell 83: 433-442.
Jacquelot, N., C. Seillet, M. Wang, A. Pizzolla, Y. Liao, S. Hediyeh-Zadeh, S. Grisaru-Tal, C. Louis, Q. Huang, J. Schreuder, F. Souza-Fonseca-Guimaraes, C.A. de Graaf, K. Thia, S. Macdonald, M. Camilleri, K. Luong, S. Zhang, M. Chopin, T. Molden-Hauer, S.L. Nutt, V. Umansky, B. Ciric, J.R. Groom, P.S. Foster, P.M. Hansbro, A.N.J. McKenzie, D.H.D. Gray, A. Behren, J. Cebon, E. Vivier, I.P. Wicks, J.A. Trapani, A. Munitz, M.J. Davis, W. Shi, P.J. Neeson, and G.T. Belz. (2021). Blockade of the co-inhibitory molecule PD-1 unleashes ILC2-dependent antitumor immunity in melanoma. Nat Immunol 22: 851-864.
Johnson, D. and E.S. Bennett. (2006). Isoform-specific effects of the β2 subunit on voltage-gated sodium channel gating. J. Biol. Chem. 281: 25875-25881.
Kanellopoulos, A.H., J. Koenig, H. Huang, M. Pyrski, Q. Millet, S. Lolignier, T. Morohashi, S.J. Gossage, M. Jay, J.E. Linley, G. Baskozos, B.M. Kessler, J.J. Cox, A.C. Dolphin, F. Zufall, J.N. Wood, and J. Zhao. (2018). Mapping protein interactions of sodium channel Na1.7 using epitope-tagged gene-targeted mice. EMBO. J. 37: 427-445.
Kubota, T., A.M. Correa, and F. Bezanilla. (2017). Mechanism of functional interaction between potassium channel Kv1.3 and sodium channel NavBeta1 subunit. Sci Rep 7: 45310.
Martinez-Moreno, R., E. Selga, H. Riuró, D. Carreras, M. Parnes, C. Srinivasan, M.F. Wangler, G.J. Pérez, F.S. Scornik, and R. Brugada. (2020). An Variant Affects Both Cardiac-Type (Na1.5) and Brain-Type (Na1.1) Sodium Currents and Contributes to Complex Concomitant Brain and Cardiac Disorders. Front Cell Dev Biol 8: 528742.
McCarthy, D., M. Lofgren, A. Watt, H. Horton, P. Kieffer-Kwon, J. Ding, S. Kobold, P.A. Baeuerle, R. Hofmeister, D.A. Gutierrez, and R. Tighe. (2023). Functional enhancement of mesothelin-targeted TRuC-T cells by a PD1-CD28 chimeric switch receptor. Cancer Immunol Immunother. [Epub: Ahead of Print]
Molinarolo, S., D. Granata, V. Carnevale, and C.A. Ahern. (2018). Mining Protein Evolution for Insights into Mechanisms of Voltage-Dependent Sodium Channel Auxiliary Subunits. Handb Exp Pharmacol. [Epub: Ahead of Print]
Morgan, K., E.B. Stevens, B. Shah, P.J. Cox, A.K. Dixon, K. Lee, R.D. Pinnock, J. Hughes, P.J. Richardson, K. Mizuguchi, and A.P. Jackson. (2000). beta 3: an additional auxiliary subunit of the voltage-sensitive sodium channel that modulates channel gating with distinct kinetics. Proc. Natl. Acad. Sci. USA 97: 2308-2313.
Réthoré, L., A.L. Guihot, L. Grimaud, C. Proux, B. Barré, F. Guillonneau, C. Guette, A. Boissard, C. Henry, J. Cayon, R. Perrot, D. Henrion, C. Legros, and C. Legendre. (2025). A Novel Function of Na Channel β3 Subunit in Endothelial Cell Alignment Through Autophagy Modulation. FASEB J. 39: e70663.
Salvage, S.C., W. Zhu, Z.F. Habib, S.S. Hwang, J.R. Irons, C.L.H. Huang, J.R. Silva, and A.P. Jackson. (2019). Gating control of the cardiac sodium channel Nav1.5 by its β3-subunit involves distinct roles for a transmembrane glutamic acid and the extracellular domain. J. Biol. Chem. [Epub: Ahead of Print]
Shimizu, H., A. Tosaki, N. Ohsawa, Y. Ishizuka-Katsura, S. Shoji, H. Miyazaki, F. Oyama, T. Terada, M. Shirouzu, S.I. Sekine, N. Nukina, and S. Yokoyama. (2017). Parallel homodimer structures of the extracellular domains of the voltage-gated sodium channel β4 subunit explain its role in cell-cell adhesion. J. Biol. Chem. [Epub: Ahead of Print]
Tit-Oon, P., A. Wonglangka, K. Boonkanta, M. Ruchirawat, M. Fuangthong, R. Sasisekharan, and A. Khongmanee. (2023). Intact mass analysis reveals the novel O-linked glycosylation on the stalk region of PD-1 protein. Sci Rep 13: 9631.
Walsh, R., J. Mauleekoonphairoj, I. Mengarelli, F.M. Bosada, A.O. Verkerk, K. van Duijvenboden, Y. Poovorawan, W. Wongcharoen, B. Sutjaporn, P. Wandee, N. Chimparlee, R. Chokesuwattanaskul, K. Vongpaisarnsin, P. Dangkao, C.I. Wu, R. Tadros, A.S. Amin, K.V.V. Lieve, P.G. Postema, M. Kooyman, L. Beekman, D. Sahasatas, M. Amnueypol, R. Krittayaphong, S. Prechawat, A. Anannab, P. Makarawate, T. Ngarmukos, K. Phusanti, G. Veerakul, Z. Kingsbury, T. Newington, U. Maheswari, M.T. Ross, A. Grace, P.D. Lambiase, E.R. Behr, J.J. Schott, R. Redon, J. Barc, V.M. Christoffels, A.A.M. Wilde, K. Nademanee, C.R. Bezzina, and A. Khongphatthanayothin. (2025). A Rare Noncoding Enhancer Variant in Contributes to the High Prevalence of Brugada Syndrome in Thailand. Circulation 151: 31-44.
Williams, Z.J., L.B. Payne, X. Wu, and R.G. Gourdie. (2024). New focus on cardiac voltage-gated sodium channel β1 and β1B: Novel targets for treating and understanding arrhythmias? Heart Rhythm. [Epub: Ahead of Print]
Yu, F.H., R.E. Westenbroek, I. Silos-Santiago, K.A. McCormick, D. Lawson, P. Ge, H. Ferriera, J. Lilly, P.S. DiStefano, W.A. Catterall, T. Scheuer, and R. Curtis. (2003). Sodium channel beta4, a new disulfide-linked auxiliary subunit with similarity to beta2. J. Neurosci. 23: 7577-7585.
Zhu, W., T.L. Voelker, Z. Varga, A.R. Schubert, J.M. Nerbonne, and J.R. Silva. (2017). Mechanisms of noncovalent β subunit regulation of NaV channel gating. J Gen Physiol. [Epub: Ahead of Print]